Pathway figure: Divergent innate immune memory states induced by PAMPs and DAMPs through metabolic and epigenetic reprogramming
Paper: DAMP-driven trained immunity: metabolic and epigenetic reprogramming in critical illness and chronic inflammation. Han G. Kim, et al. Front Immunol. 2025 Nov 24;16(NA). PMC12682684, F4
Candidate Homo sapiens genes, from OCR of the figure and alias matching: MTOR, RPTOR, SETD7, KMT2C, PRKAA1, PRKAA2, PRKAB1, PRKAB2, PRKAG1, PRKAG2, PRKAG3, KDM1A

Caption: Divergent innate immune memory states induced by PAMPs and DAMPs through metabolic and epigenetic reprogramming. Pathogen-associated molecular patterns (PAMPs) and damage-associated molecular patterns (DAMPs) signal through pattern recognition receptors to initiate metabolic reprogramming in innate immune cells. The balance of mTORC1 and AMPK activity may determine whether the cell undergoes trained immunity, priming, or tolerance. Trained immunity is driven by mTORC1 activation and increased glycolysis, leading to heightened inflammatory responses upon secondary challenge. This is maintained by SETD7- and possibly MLL3/4-mediated epigenetic reprogramming. Tolerance is characterized by AMPK-driven oxidative phosphorylation (OXPHOS), reduced inflammatory cytokine production, and is reinforced by LSD1-mediated chromatin remodeling. Priming represents an intermediate or poised state that can resolve into training or tolerance depending on context and secondary cues. Each state is associated with a distinct transcriptional and functional response upon restimulation, regulated by metabolic pathways and histone-modifying enzymes that mediate long-term gene expression changes
